A lipid-related gene of Arabidopsis thaliana (LIPID MAPS Proteome Database).

EC Number: 3.1.1.-
Similarity: Belongs to the 'GDSL' lipolytic enzyme family. {ECO:0000305}.
Subcellular Location: Secreted {ECO:0000305}.
BioCyc pathways: triacylglycerol degradation
GO function: hydrolase activity, acting on ester bonds (IEA)
GO process: lipid catabolic process (IEA)
GO component: extracellular region (IEA)
Domains: Lipase, GDSL

This is AT4G16230, GDSL-like lipase (Arabidopsis thaliana).